A compound

[Properties]
Formula: C29H44N4O16(CH2)n

Name of this compound: Tunicamycin
KEGG compound C12063

[Cross-references]
CAS: 11089-65-9
PubChem: 14216
ChEBI: 29699
NIKKAJI: J1.114.338E
